Possible Homo sapiens genes, matched automatically to the figure's text: GCNT1, EEF1B2P2, BHLHE22, TUBB3, AP4B1, BHLHE23

Caption: Proposed biosynthetic pathway of lacto-N-novopentaose I (N4010b).
Paper: In silico analysis of the human milk oligosaccharide glycome reveals key enzymes of their biosynthesis. Andrew G. McDonald, et al. Sci Rep. 2022;12:10846. PMC9237113, F10
Pathway figure: In silico analysis of the human milk oligosaccharide glycome reveals key enzymes of their biosynthesis
